NFU1 (Homo sapiens): relations recorded in Comparative Toxicogenomics Database
Pathway Commons computed the links between genes from records about chemicals. Many just mean that two genes share a chemical or a treatment in the cited papers.

NFU1 has its state changed by AQP7 [PMID 11972053, 32406909]; AQP9 [PMID 11972053, 19341753, 32406909]; AS3MT [PMID 28537708, 32406909]; CTSL [PMID 23968587, 32406909]; GSTO1 [PMID 16930657, 32406909]; PNP [PMID 12928150, 19248796, 32406909]; SLCO1B1 [PMID 16479312, 32406909].
NFU1 is affected by Bisphenol B [PMID 34186270]; N(alpha)-methyl-L-tryptophan [PMID 31054353]; Resveratrol [PMID 23557933]; aristolochic acid A [PMID 33212167]; arsenite(3-) [PMID 32406909]; benzo[a]pyrene [PMID 27901495]; bisphenol A [PMID 34186270, 36232920]; bisphenol F [PMID 34186270]; cisplatin [PMID 27594783]; copper(II) sulfate [PMID 19549813]; cyclosporin A [PMID 20106945]; dicrotophos [PMID 28302478]; doxorubicin [PMID 29803840]; gold molecular entity [PMID 34973136]; hydrogen peroxide [PMID 21179406]; ivermectin [PMID 32959892]; methylmercury chloride [PMID 28001369]; ozone [PMID 35430440]; perfluorooctanoic acid [PMID 26879310]; tetrahydropalmatine [PMID 20109541]; urethane [PMID 28818685]; valproic acid [PMID 25979313, 29154799].
NFU1 is in a complex with G3BP1.